CD81
Organism: Homo sapiens
Protein name: CD81 antigen

Ligands in cell-cell communication lists:
- GPC3 (Glypican-3): listed by Baccin 2019 (via LIANA), CellTalkDB, Cellinker (via LIANA), ConnectomeDB2025, EMBRACE (via LIANA), LIANA consensus, LRdb, NicheNet v2, OmniPath ligrecextra, Ramilowski 2015, connectomeDB2020, iTALK; plasma membrane ligand; inferred from the human pair; literature supported; PMID 19574424, 23665349, 28098909
- C3 (Complement C3): listed by Baccin 2019 (via LIANA), CellTalkDB, EMBRACE (via LIANA), LIANA consensus, LRdb, OmniPath ligrecextra, Ramilowski 2015, iTALK; putative; PMID 15886112
- CD99 (CD99 antigen): listed by CellTalkDB, LIANA consensus, NicheNet v2; PMID 21838920
- PCSK9 (Proprotein convertase subtilisin/kexin type 9): listed by Cellinker (via LIANA), LIANA consensus, NicheNet v2
- GGT1 (Glutathione hydrolase 1 proenzyme): listed by Cellinker (via LIANA), NicheNet v2
- HLA-DRA (HLA class II histocompatibility antigen, DR alpha chain): listed by Cellinker (via LIANA), NicheNet v2
- HLA-DRB1 (HLA class II histocompatibility antigen, DRB1 beta chain): listed by Cellinker (via LIANA), NicheNet v2
- IFITM1 (Interferon-induced transmembrane protein 1): listed by Cellinker (via LIANA), NicheNet v2
- CD19 (B-lymphocyte antigen CD19): listed by Cellinker (via LIANA)
- CR2 (Complement receptor type 2): listed by Cellinker (via LIANA)
- GGT2: listed by Cellinker (via LIANA)
- HLA-C (HLA class I histocompatibility antigen, C alpha chain): listed by Cellinker (via LIANA)
- ITGA4 (Integrin alpha-4): listed by Cellinker (via LIANA)
- ITGA6 (Integrin alpha-6): listed by Cellinker (via LIANA)
- ITGB1 (Integrin beta-1): listed by Cellinker (via LIANA)